L-arginine biosynthesis in Saccharolobus islandicus (strain M.16.27) (Sulfolobus islandicus)

Class: Amino-acid biosynthesis

Member: [LysW]-lysine/[LysW]-ornithine hydrolase, gene lysK (M1627_2056), UniProt C3MZU1, EC 3.5.1.130, 3.5.1.132
  [amino-group carrier protein]-C-terminal-gamma-(L-lysyl)-L-glutamate + H2O = [amino-group carrier protein]-C-terminal-L-glutamate + L-lysine [RHEA:48684]
  [amino-group carrier protein]-C-terminal-gamma-(L-ornithyl)-L-glutamate + H2O = [amino-group carrier protein]-C-terminal-L-glutamate + L-ornithine [RHEA:52676]
  Cofactors: Zn(2+), Co(2+)
  Location: Cytoplasm
  Evidence for the pathway: by sequence model
Member: [LysW]-aminoadipate/[LysW]-glutamate kinase, gene lysZ (M1627_2061), UniProt C3MZY8, EC 2.7.2.17, 2.7.2.19
  [amino-group carrier protein]-C-terminal-N-(1,4-dicarboxybutan-1-yl)-L-glutamine + ATP = [amino-group carrier protein]-C-terminal-N-(1-carboxy-5-phosphooxy-5-oxopentan-1-yl)-L-glutamine + ADP [RHEA:41944]
  [amino-group carrier protein]-C-terminal-gamma-(L-glutamyl)-L-glutamate + ATP = [amino-group carrier protein]-C-terminal-gamma-(5-phospho-L-glutamyl)-L-glutamate + ADP [RHEA:52632]
  Location: Cytoplasm
  Evidence for the pathway: by sequence model

Sub-pathway: carbamoyl phosphate from bicarbonate
Step 1 of 1: Carbamoyl phosphate synthase large chain, gene carB (M1627_1608), UniProt C3N664, EC 6.3.4.16, 6.3.5.5
  hydrogencarbonate + L-glutamine + 2 ATP + H2O = carbamoyl phosphate + L-glutamate + 2 ADP + phosphate + 2 H(+) [RHEA:18633]
  hydrogencarbonate + NH4(+) + 2 ATP = carbamoyl phosphate + 2 ADP + phosphate + 2 H(+) [RHEA:18029]
  Cofactors: Mg(2+), Mn(2+)
  Evidence for the pathway: by sequence model
